MNXR115198: mitogen-activated protein kinase kinase kinase

Reaction: a [MAP kinase kinase] (L-serine/L-threonine) phosphate + H(+) + ADP = a [MAP kinase kinase]-(L-serine/L-threonine) + ATP
Mass and charge balanced.
Compounds:
- a [MAP kinase kinase] (L-serine/L-threonine) phosphate (MNXM148755; metacycM:MAPKK-Ser-or-Thr-phosphate), C3H3NO5P*3, charge -2, SMILES [*]N[C@H](C([*])=O)C([*])OP(=O)([O-])[O-]
- H(+) (MNXM1; mnx:PROTON), H, charge 1, SMILES [H+]
- ADP (MNXM40333; chebi:456216), C10H12N5O10P2, charge -3, SMILES NC1=NC=NC2=C1N=CN2[C@@H]1O[C@H](COP(=O)([O-])OP(=O)([O-])[O-])[C@@H](O)[C@H]1O
- a [MAP kinase kinase]-(L-serine/L-threonine) (MNXM148756; metacycM:MAPKK-L-serine-or-L-threonine), C3H4NO2*3, charge 0, SMILES [*]N[C@H](C([*])=O)C([*])O
- ATP (MNXM3; chebi:30616), C10H12N5O13P3, charge -4, SMILES NC1=NC=NC2=C1N=CN2[C@@H]1O[C@H](COP(=O)([O-])OP(=O)([O-])OP(=O)([O-])[O-])[C@@H](O)[C@H]1O
EC numbers: 2.7.11.25 (mitogen-activated protein kinase kinase kinase); 2.7.11.30 (receptor protein serine/threonine kinase)

The same reaction in each source database:
- MetaCyc 2.7.11.25-RXN: ATP + a [MAP kinase kinase]-(L-serine/L-threonine) => ADP + a [MAP kinase kinase] (L-serine/L-threonine) phosphate + H+
- MetaCyc 2.7.11.30-RXN: ATP + a [receptor protein] Ser/Thr => ADP + a [receptor protein] (L-serine/L-threonine) phosphate + H+
